SUP17 (SGD:S000006735)
Organism: Saccharomyces cerevisiae S288C
Type: Gene Ontology causal activity model

Annotated activities:
- SUP17 acts in translational elongation [PMID 9023104]
- SUP17 acts in cytoplasmic translation [PMID 9023104]
- SUP17 has triplet codon-amino acid adaptor activity [PMID 9023104]
Other statements:
- SUP17 (located in cytosol) [PMID 9023104]